Caption: A simplified scheme of pathways involved in the turnover of membrane lipids during leaf senescence followed by translocation of nutrients to sink tissues. Galactolipases release fatty acids from Galactolipid from thylakoid membranes in the chloroplast. Peroxisome produces Acetyl-CoA and Citrate. TCA cycle in the mitochondria produces the essential precursor of Phosphoenolpyruvate through oxaloacetate. The gluconeogenesis pathway in the cytosol also converts phosphoenolpyruvate to sucrose. Phloem translocate all nutrients, including FAs and sucrose to sink tissues like seeds.
Paper: Effects of type I Diacylglycerol O-acyltransferase (DGAT1) genes on soybean (Glycine max L.) seed composition. Sepideh Torabi, et al. Sci Rep. 2021;11:2556. PMC7844222, F11
Pathway figure: Simplified scheme of pathways involved in the turnover of membrane lipids during leaf senescence followed by translocation of nutrients to sink tissues
